Automatic matches of the figure's words to Homo sapiens gene names (unchecked): CMKLR1, SYK, SRC, MTOR
Automatic matches of the figure's words to Mus musculus gene names (unchecked): Cmklr1, Syk, Src, Mtor

Caption: Multifunctional effects of CMKLR1 activation. A. Interaction of chemerin or chemerin peptides with CMKLR1 expressed on macrophages, DCs, adipocytes or ECs induces the activation of intracellular signaling molecules, such as Syk, ERK1/2, p38MAPK, Akt or PI3-K, leading to reduced immune responses and enhanced adipogenesis and angiogenesis. B. Similar to chemerin, resolvin E1 down-regulates cytokine/chemokine production in macrophages by reducing the activation of ERK1/2 and NF-κB. However, RvE1 appears to activate a distinct signaling pathway to stimulate nonphlogistic macrophage phagocytosis via CMKLR1.
Paper: Chemokine-like Receptor 1 (CMKLR1) and Chemokine (C-C motif) Receptor-like 2 (CCRL2); Two Multifunctional Receptors with Unusual Properties. Teizo Yoshimura, et al. Exp Cell Res. ;317(5):674-684. PMC3049852, F1
Pathway figure: Multifunctional effects of CMKLR1 activation
